Gibberellin A24 (cpd08659) in ModelSEED biochemistry

formula C20H24O5, charge -2, mass 344.0; SMILES C=C1C[C@]23C[C@H]1CC[C@H]2[C@]1(C=O)CCC[C@@](C)(C(=O)[O-])[C@H]1[C@@H]3C(=O)[O-]; InChIKey QQRSSHFHXYSOMF-CXXOJBQZSA-L

Synonyms: GA24

KEGG C11861; MetaCyc CPD1F-120; ChEBI 143957

Formed in:
- O2 + 2-Oxoglutarate + Gibberellin A15 open lactone => H2O + CO2 + Succinate + Gibberellin A24 (rxn04196, EC 1.14.11.-, 1.14.11.12)
- O2 + 2-Oxoglutarate + Gibberellin A15 open lactone => CO2 + Succinate + H+ + Gibberellin A24 (rxn31001)
- O2 + 2 H+ + Gibberellin A15 open lactone + 2 reduced [2Fe-2S]-[ferredoxin] <=> 2 H2O + Gibberellin A24 + 2 oxidized [2Fe-2S]-[ferredoxin] (rxn55080)
Consumed in:
- Gibberellin A24 => CO2 + Gibberellin A9 (rxn04199, EC 1.14.11.12)
- Gibberellin A24 <=> Gibberellin 19 (rxn04204)
- O2 + 2-Oxoglutarate + Gibberellin A24 => CO2 + Succinate + Gibberellin A36 (rxn04208, EC 1.14.11.-)
- O2 + 2-Oxoglutarate + Gibberellin A24 => 2 CO2 + Succinate + H+ + Gibberellin A9 (rxn26511, EC 1.14.11.-)
- O2 + 2-Oxoglutarate + Gibberellin A24 => CO2 + Succinate + H+ + GA25 (rxn26530, EC 1.14.11.-)
- O2 + H+ + Gibberellin A24 => H2O + CO2 + gibberellin A9 (rxn54930)